Biosynthesis of EXTs (A) and AGPs (B) and the possible role of a fasciclin-like AGP (SOS5/FLA4) as an extracellular biosensor (C)
Extensin and Arabinogalactan-Protein Biosynthesis: Glycosyltransferases, Research Challenges, and Biosensors. Allan M. Showalter, et al. Front Plant Sci. 2016;7:814. PMC4908140, F1

Biosynthesis of EXTs (A) and AGPs (B) and the possible role of a fasciclin-like AGP (SOS5/FLA4) as an extracellular biosensor (C). (A) Sites of action of known glycosyltransferases acting on EXTs are depicted within a representative EXT glycomodule sequence found in an EXT molecule. (B) Sites of action of known glycosyltransferases acting on AGPs are depicted within a representative AGP glycomodule sequence found within an AGP molecule. (C) Proposed model that links AGP-Hyp GALTs, GALT2 and GALT5 with SOS5 (FLA4) and FEI1/FEI2 in regulating cellular signaling of root growth. Signaling of normal root growth likely involves GALT2/GALT5-dependent glycosylation of SOS5 and glycosylated SOS5 binding FEI1/FEI2, which in turn triggers binding of FEI1/FEI2 to ACC synthase, specifically ACS5, to form a scaffold complex. The ACC synthase in the scaffold is thought to lead to the localized production of ACC, a potential signaling molecule of cell wall integrity. In contrast, when GALT2/GALT5-dependent SOS5 glycosylation is inhibited or when SOS5 or FEI1/FEI2 is disrupted, ACC synthase (ACS5) is not bound to FEI1/FEI2 and thus is not part of the scaffold. Consequently, the unbound ACC synthase produces non-localized ACC, which is converted to ethylene, and serves to inhibit cellulose synthase/cellulose biosynthesis. Such weaker or compromised cell walls lead to root tip swelling in response to elevated NaCl or sucrose treatment. It is also likely that GALT3, GALT4, and GALT6 as well as HPGT1, HPGT2, and HPGT3 play redundant or partially redundant roles to GALT2 and GALT5 in this pathway.
